Organism: Xylella fastidiosa (strain Temecula1 / ATCC 700964)

Member: Lipoprotein signal peptidase, gene lspA (PD_1436), UniProt Q87BL6, EC 3.4.23.36
  Release of signal peptides from bacterial membrane prolipoproteins. Hydrolyzes -Xaa-Yaa-Zaa-|-(S,diacylglyceryl)Cys-, in which Xaa is hydrophobic (preferably Leu), and Yaa (Ala or Ser) and Zaa (Gly or Ala) have small, neutral side chains.
  Location: Cell inner membrane; Multi-pass membrane protein
  Function: This protein specifically catalyzes the removal of signal peptides from prolipoproteins.
  Evidence for the pathway: by sequence model

Pathway: lipoprotein biosynthesis (signal peptide cleavage) (protein modification) in Xylella fastidiosa (strain Temecula1 / ATCC 700964).
